Reaction: IMP + thio-NAD + H2O = XMP + thio-NADH
Not balanced or not checked.

The same reaction in each source database:
- SABIO-RK: H2O + IMP + thio-NAD+ = H+ + XMP + thio-NADH

Names: IMP dehydrogenase
EC numbers: 1.1.1.205 (IMP dehydrogenase)
Source identifiers: SABIO-RK 11154
MetaNetX MNXR130282
